EC 2.8.1.1: thiosulfate sulfurtransferase (BRENDA) (part 1 of 4)
KEGG pathways: Biosynthesis of secondary metabolites; Cyanoamino acid metabolism; Microbial metabolism in diverse environments; Sulfur metabolism
MetaCyc pathways: cyanide degradation; cyanide detoxification I; sulfide oxidation IV (mitochondria); thiosulfate disproportionation IV (rhodanese)
BRENDA pathways: cysteine metabolism; non-pathway related

Protein in Bos taurus: studied in [Cannella 1972, Westley 1973, Westley 1981, Drenth 1971, Burrous 1987, Oi 1974, Pagani 1983, Horowitz 1980, Pallini 1991, Aird 1987, Pagani 2000, Nandi 2000, Ybarra 2003, Trevino 1999, Luo 1994, Miller-Martin 1994, Kramer 2001, Trevino 1995, Picton 2002, Kudlicki 1997, Gliubich 1998, Kaur 2004, Wilson 2007, Papezova 2006]; bovine liver and recombinant Escherichia coli BL21(DE3) enzyme [Miller 1992]; TST (P00586) [Miller 1991]; comparison of enzyme activity with several tissues of sheep, goat, camel, horse, dog, chicken and human [Aminlari 2007]
Reaction and mechanism in Bos taurus: thiosulfate + cyanide = sulfite + thiocyanate + H+ (mechanism) [Westley 1973]; thiosulfate + cyanide = sulfite + thiocyanate + H+ (double displacement mechanism) [Westley 1981, Aird 1987]; thiosulfate + cyanide = sulfite + thiocyanate + H+ (involving a covalent sulfur-enzyme intermediate) [Westley 1981]
Natural substrates and products in Bos taurus: thiosulfate + cyanide -> sulfite + thiocyanate [Cannella 1972, Westley 1981, Drenth 1971, Burrous 1987, Oi 1974, Pagani 1983, Miller 1992, Miller 1991, Horowitz 1980, Pallini 1991, Aird 1987, Pagani 2000, Nandi 2000, Ybarra 2003, Trevino 1999, Luo 1994, Miller-Martin 1994, Kramer 2001, Trevino 1995, Picton 2002, Kudlicki 1997, Gliubich 1998]; thiosulfate + cyanide <=> sulfite + thiocyanate (cyanide-detoxifying function) [Westley 1973]; thiosulfate + cyanide <=> sulfite + thiocyanate (overview: function of the enzyme in certain bacterial species) [Westley 1973]; enzyme does not metabolize sulfide. The rate limiting step in sulfide detoxification is oxidation by a sulfide oxidase to thiosulfate [Wilson 2007]
Substrates and products in Bos taurus: alkyl sulfinate + cyanide <=> ? [Westley 1973]; aryl sulfinate + cyanide -> ? [Westley 1973]; no substrates: dithiols which oxidize to cyclic disulfides having more than 5 ring members, i.e. larger than the dithiolane ring of oxidized lipoate [Westley 1973]; thiosulfate + borohydride -> ? [Westley 1973, Westley 1981]; thiosulfate + cyanide <=> sulfite + thiocyanate [Westley 1973]; thiosulfate + dithionite -> ? [Westley 1973]; thiosulfate + sulfite <=> sulfite + thiosulfate [Westley 1973]; thiosulfonate + cyanide -> ? [Westley 1973, Westley 1981]; persulfide + cyanide -> ? [Westley 1981]; thiosulfate + dihydrolipoate -> ? [Westley 1981, Pagani 1983]; thiosulfate + monothiol -> ? [Westley 1981]; thiosulfate + sulfite -> sulfite + thiosulfate [Westley 1981]; thiosulfate + thiosulfinate -> ? [Westley 1981]; 4-(dimethylamino)-4'-azobenzene sulfinate + thiosulfate -> 4-(dimethylamino)-4'-azobenzene thiosulfonate + SO32- [Burrous 1987]; 4-(dimethylamino)-4'-azobenzene thiosulfonate + cyanide -> 4-(dimethylamino)-4'-azobenzene sulfinate + SCN- [Burrous 1987]; 4-(dimethylamino)-4'-azobenzene thiosulfonate + glutathione -> 4-(dimethylamino)-4'-azobenzene sulfinate + reduced glutathione [Burrous 1987]; 5-dimethylamino-1-naphthalene sulfinate + thiosulfate -> 5-dimethylamino-1-naphthalene thiosulfonate + SO32- [Burrous 1987]; 5-dimethylamino-1-naphthalene thiosulfonate + cyanide -> 5-dimethylamino-1-naphthalene sulfinate + SCN- [Burrous 1987]; 5-dimethylamino-1-naphthalene thiosulfonate + glutathione -> 5-dimethylamino-1-naphthalene sulfinate + reduced glutathione [Burrous 1987]; reduced thioredoxin + methane thiosulfonate <=> ? (only the less negative rhodanese isoform catalyzes the oxidation of thioredoxin) [Nandi 2000]; cyanide + 2-aminoethanethiosulfate -> ? (K249A) [Luo 1994]; cyanide + ethanethiosulfate -> ? (K249A) [Luo 1994]; cyanide + p-toluenethiosulfonate -> ? (K249A) [Luo 1994]; H2S + cyanide -> thiocyanate [Picton 2002]; H2S + cyanide -> ? (very poor substrate) [Wilson 2007]; thiosulfate + cyanide -> sulfite + thiocyanate [Wilson 2007, Papezova 2006]
Metals and ions in Bos taurus: Zn2+ (one ion per monomer, but not necessary for enzyme activity) [Westley 1973, Drenth 1971]
Inhibitors (-) in Bos taurus: CaCl2 (0.02 M, 35% inhibition) [Westley 1973]; CN- [Westley 1973]; dithioerythritol [Westley 1973]; dithiothreitol [Westley 1973]; SO32- [Westley 1973]; Zn2+ (not inhibitory to the enzyme, but forms complexes with the substrate cyanide and decreases thus the substrate concentration) [Westley 1973]; 2-Naphthalene sulfonate [Westley 1981]; anions [Westley 1981]; Dinitrobenzene [Westley 1981]; Phenylglyoxal [Westley 1981]; sulfhydryl reagents [Westley 1981]; 2-oxoglutarate [Oi 1974]; DL-dihydrolipoate (inactivation of rhodanese, no inactivation of sulfur-free form of the enzyme) [Pagani 1983]; lipoate (no inactivation of rhodanese, inactivation of sulfur-free form of the enzyme) [Pagani 1983]; H2O2 (the less negative isoform is more instable to H2O2) [Nandi 2000]; H2S (at concentrations above 30 mM) [Picton 2002]
KM in Bos taurus: 4 mM for thiosulfate (25°C, pH 8.5) [Westley 1981]; 15.9 mM for thiosulfate (liver rhodanese) [Miller 1992]; 16.8 mM for thiosulfate (recombinant rhodanese) [Miller 1992]; 0.06 mM for CN- [Aird 1987]; 4 mM for thiosulfate [Aird 1987]; 3.7 mM for thiosulfate (pH 7.5, wild-type) [Luo 1994]; 73.2 mM for thiosulfate (pH 7.5, R186L) [Luo 1994]; 9.2 mM for thiosulfate (recombinant rhodanese) [Trevino 1995]; 9.3 mM for thiosulfate (liver rhodanese) [Trevino 1995]
Specific activity in Bos taurus: 720 µmol/min/mg [Westley 1981]; 730 µmol/min/mg (purificated liver rhodanese) [Miller 1992]; 816 µmol/min/mg (washed precipitate of recombinant rhodanese) [Miller 1992]; 575.5 µmol/min/mg (R186L) [Luo 1994]; 672.8 µmol/min/mg (wild-type) [Luo 1994]; 332 µmol/min/mg (wild-type) [Kramer 2001]; 353 µmol/min/mg (Ser-1) [Kramer 2001]; 389 µmol/min/mg (Ser-2) [Kramer 2001]; 391 µmol/min/mg (one additional Arg residue at the 3'-end followed by a TAA stop codon) [Kramer 2001]; 0.02 µmol/min/mg (enzyme from muscle, pH 9.2, 37°C) [Aminlari 2007]; 0.04 µmol/min/mg (enzyme from stomach, pH 9.2, 37°C) [Aminlari 2007]; 0.05 µmol/min/mg (enzyme from kidney medula, pH 9.2, 37°C) [Aminlari 2007]; 0.05 µmol/min/mg (enzyme from muscular layer of rumen, pH 9.2, 37°C) [Aminlari 2007]; 0.13 µmol/min/mg (enzyme from lung, pH 9.2, 37°C) [Aminlari 2007]; 0.36 µmol/min/mg (enzyme from brain, pH 9.2, 37°C) [Aminlari 2007]; 0.82 µmol/min/mg (enzyme from kidney cortex, pH 9.2, 37°C) [Aminlari 2007]; 4.95 µmol/min/mg (enzyme from liver, pH 9.2, 37°C) [Aminlari 2007]; 10.3 µmol/min/mg (enzyme from epithelial layer of rumen, pH 9.2, 37°C) [Aminlari 2007]; 0.26 µmol/min/mg (substrate H2S, pH 9.2, 22°C) [Wilson 2007]; 85.3 µmol/min/mg (substrate thiosulfate, pH 9.2, 22°C) [Wilson 2007]; detection method for cyanide based on the enzymic reaction. Method shows a linear detection range from 0.015 to 0.5 mM with a detection limit of 0.003 mM and a limit of quantitation of 0.09 mM [Papezova 2006]
Localisation in Bos taurus: mitochondrion [Westley 1973]; mitochondrion (mammalian liver enzyme occurs exclusively in mitochondrial matrix) [Westley 1981]; mitochondrion (two isoforms: a negative and a less negative form of rhodanese) [Nandi 2000]
Source tissue in Bos taurus: kidney [Cannella 1972]; adrenal gland [Westley 1973, Miller 1991]; erythrocyte [Westley 1973]; hepatoma cell (only about 20% of the activity of normal liver) [Westley 1973]; liver [Westley 1973, Westley 1981, Drenth 1971, Oi 1974, Pagani 1983, Miller 1992, Horowitz 1980, Nandi 2000, Gliubich 1998, Aminlari 2007, Papezova 2006]; in all mammalian tissues except blood and muscle [Westley 1973]; brain [Aminlari 2007]; epithelium (of rumen) [Aminlari 2007]; kidney (cortex and medula) [Aminlari 2007]; lung [Aminlari 2007]; muscle (and muscular layer of rumen) [Aminlari 2007]; stomach [Aminlari 2007]; colon [Wilson 2007]; mucosa [Wilson 2007]
Variants in Bos taurus: K249A (complete inactivation of rhodanese with thiosulfate) [Pagani 2000]; mutation of all nonessential cysteine residues results in a form C3S that is fully active, but less stable than wild-type [Ybarra 2003]; DELTA1-3 (no significant change in stability versus wild-type) [Trevino 1999]; DELTA1-7 (measureably destablized but no significantly alteration in contacts at the atomic level of the crystallized protein) [Trevino 1999]; DELTA1-7 (significant destabilization versus wild-type) [Trevino 1999]; K249A (reduced stability, comparable secondary structure, more easily exposed hydrophobic surfaces and a core structure that denatured similarly to the wild-type enzyme, inactive using thiosulfate, but active with thiosulfonates) [Luo 1994]; R186L (increased KM for thiosulfate) [Luo 1994]; C247S (no activity to thiosulfate) [Miller-Martin 1994]; C254S (more resistant than wild-type to inactivation by dithiothreitol, more readily reactivated following oxidative inactivation and increased exposure of hydrophobic surfaces following removal of the transferable sulfur) [Miller-Martin 1994]; C254S/C263S (less stable in urea than wild type, more resistant than wild-type to inactivation by dithiothreitol, more readily reactivated following oxidative inactivation and increased exposure of hydrophobic surfaces following removal of the transferable sulfur) [Miller-Martin 1994]; C263S (less stable in urea than wild type) [Miller-Martin 1994]; C63S (less stable in urea than wild type) [Miller-Martin 1994]; C63S/C254S/C263S (less stable in urea than wild type, more resistant than wild-type to inactivation by dithiothreitol, more readily reactivated following oxidative inactivation and increased exposure of hydrophobic surfaces following removal of the transferable sulfur) [Miller-Martin 1994]; Arg (one additional Arg residue at the 3'-end followed by a TAA stop codon, no significant changes to the wild-type enzyme) [Kramer 2001]; Ser-1 (one additional Ser residue at the 3'-end followed by a TAA stop codon, loss of enzymatic activity above 30°C) [Kramer 2001]; Ser-2 (one additional Ser residue at the 3'-end followed by a TAG stop codon, loss of enzymatic activity above 30°C) [Kramer 2001]; C3S (mutant enzyme is fully active but less stable than wild-type enzyme, mutant enzyme has more easily exposed apparent hydrophobic surfaces than wild-type enzyme) [Kaur 2004]
Subunits in Bos taurus: dimer (alpha2, 2 * 19000, SDS-PAGE) [Westley 1973]; primary, secondary, tertiary and quarternary structure [Westley 1973]; sedimentation equilibrium studies show that crystalline rhodanese preparation of full specific activity may contain both a nondissociable species of 33000 Da and a 37000 Da species undergoing slow dissociation to species of near 19000 Da [Westley 1981]; dimer (alpha2, 2 * 18500, crystallographic data) [Drenth 1971]; x * 33000, bovine liver and recombinant Escherichia coli BL21(DE3) enzyme, SDS-PAGE [Miller 1992]; monomer [Aird 1987, Trevino 1995]; monomer (gel filtration yields a single peak with the same shape and same enclosed area eluted at the same volume as expected for monomeric rhodanese) [Trevino 1999]
Molecular weight in Bos taurus: 37000 Da (ultracentrifugation) [Cannella 1972, Westley 1973]; 19000 Da (alpha2, 2 * 19000, SDS-PAGE) [Westley 1973]; 37500 Da (sedimentation velocity-diffusion method) [Westley 1973]; 18500 Da (alpha2, 2 * 18500, crystallographic data) [Drenth 1971]; 33000 Da (x * 33000, bovine liver and recombinant Escherichia coli BL21(DE3) enzyme, SDS-PAGE) [Miller 1992]
Stability in Bos taurus: at 1.4 M ammonium sulfate, crystals rapidly dissolve in 1 mM CN- but are relatively stable in 1 mM S2O32- [Horowitz 1980]; at 2 M ammonium sulfate, crystals of the enzyme are stable when substrates are added [Horowitz 1980]; mutant enzyme C3S is inactivated by bis(1,8-anilinonaphthalenesulfonate) in the light, bis(1,8-anilinonaphthalenesulfonate) is photo-incorporated into the C-terminal domain of C3S and makes the mutant enzyme less stable, binding to wild-type enzyme is very slow [Kaur 2004]
Crystal structure in Bos taurus: crystallization in a solution with (NH4)2SO4 at pH 7.9 [Cannella 1972]; crystallization in a solution with (NH4)2SO4 at pH 7.3, space group C2 with a: 156.0 A, b: 49.0 A, c: 42.2 A and beta: 98.3° [Drenth 1971]; at 2 mM (NH4)2SO4 soluble enzyme has low activity and crystals are stable when substrates are added, at 1.4 mM (NH4)2SO4 crystals rapidly dissolve in 1 mM CN- but are relatively stable in 1 mM S2O32- [Horowitz 1980]; wild-type and DELTA1-7 in polyethyleneglycol 6000, the two-domain structure is not significantly altered by drastically different crystallization conditions or crystal packing, sitting-drop vapour-diffusion method, orthorhombic crystal [Trevino 1999]; composed of two identically folded domains with 13 and 21% identical residues [Kudlicki 1997]; the model contains 2327 protein atoms and 407 solvent molecules, replacement of the precipitant (NH4)2SO4 with cryoprotectants in the crystal-suspending medium led to the removal of the sulfate ion from the enzyme active site [Gliubich 1998]
Cloning in Bos taurus: expression in Escherichia coli BL21(DE3) [Miller 1992]; transient expression in cos-7 and 293 cells and expression in Escherichia coli XL1 B [Miller 1991]; expression in Escherichia coli [Nandi 2000, Ybarra 2003, Luo 1994, Miller-Martin 1994]; expression in a cell free Escherichia coli system by coupled transcription/translation [Kramer 2001, Kudlicki 1997]
Purification in Bos taurus: bovine liver and recombinant Escherichia coli BL21(DE3) enzyme [Miller 1992]
Renaturation in Bos taurus: refolds from 8 M urea to enzymatically active species [Miller 1992, Luo 1994]; translation elongation factor EF-Tu enhances renaturation of rhodanese after treatment with 8 mM urea [Kudlicki 1997]
Application in Bos taurus: medicine (thiosulfate sulfurtransferase does not metabolize sulfide. The rate limiting step in sulfide detoxification is oxidation by a sulfide oxidase to thiosulfate, therefor the use of thiosulfate sulfurtransferase activity to determine the rate that colonic mucosa detoxifies sulfide is inappropriate) [Wilson 2007]; analysis (detection method for cyanide based on in-capillary enzymic reaction. Method shows a linear detection range from 0.015 to 0.5 mM with a detection limit of 0.003 mM and a limit of quantitation of 0.09 mM. The method is rapid, simple and can easily be automated) [Papezova 2006]
Names used in Bos taurus: rhodanese [Kaur 2004]

Protein in Homo sapiens: studied in [Scott 1980, Westley 1973, Pallini 1991, Picton 2002, Wrobel 2007, Ramasamy 2006, Krueger 2010]; comparison of enzyme activity with several tissues of sheep, cattle, goat, camel, horse, dog, chicken [Aminlari 2007]; identification of functional genetic polymorphisms [Billaut-Laden 2006]; TSTD1 (Q8NFU3) (cf. EC 2.8.1.3) [Libiad 2018]
Reaction and mechanism in Homo sapiens: thiosulfate + cyanide = sulfite + thiocyanate + H+ (rhodanese activity is found to be a minor function of erythrocytic beta-mercaptopyruvate) [Scott 1980]; thiosulfate + cyanide = sulfite + thiocyanate + H+ (mechanism) [Westley 1973]
Natural substrates and products in Homo sapiens: thiosulfate + cyanide -> sulfite + thiocyanate [Scott 1980, Pallini 1991, Picton 2002]; thiosulfate + cyanide <=> sulfite + thiocyanate (cyanide-detoxifying function) [Westley 1973]; thiosulfate + cyanide <=> sulfite + thiocyanate (overview: function of the enzyme in certain bacterial species) [Westley 1973]
Substrates and products in Homo sapiens: alkyl sulfinate + cyanide <=> ? [Westley 1973]; aryl sulfinate + cyanide -> ? [Westley 1973]; no substrates: dithiols which oxidize to cyclic disulfides having more than 5 ring members, i.e. larger than the dithiolane ring of oxidized lipoate [Westley 1973]; thiosulfate + borohydride -> ? [Westley 1973]; thiosulfate + cyanide <=> sulfite + thiocyanate [Westley 1973]; thiosulfate + dithionite -> ? [Westley 1973]; thiosulfate + sulfite <=> sulfite + thiosulfate [Westley 1973]; thiosulfonate + cyanide -> ? [Westley 1973]; H2S + cyanide -> thiocyanate [Picton 2002]; thiosulfate + cyanide -> sulfite + thiocyanate [Billaut-Laden 2006, Libiad 2018]; thiosulfate + 2 glutathione -> sulfite + glutathione disulfide + sulfide [Libiad 2018]; thiosulfate + thioredoxin -> ? [Libiad 2018]
Activators (+) in Homo sapiens: Butyrate (significantly increase of enzyme activity and expression in human colon cancer cell line HT-29) [Ramasamy 2006]; Sulfide (activating at 0.1 mM, inhibitory above 0.3 mM, in human colon cancer cell line HT-29) [Ramasamy 2006]
Inhibitors (-) in Homo sapiens: CaCl2 (0.02 M, 35% inhibition) [Westley 1973]; CN- [Westley 1973]; dithioerythritol [Westley 1973]; dithiothreitol [Westley 1973]; SO32- [Westley 1973]; H2S (at concentrations above 30 mM) [Picton 2002]; menadione (1 h incubation at 0.02 mM leads to loss of the activity of thiosulfate sulfurtransferase by 33%. In addition, 3-mercaptosulfurtransferase and the level of sulfane sulfur and glutathione are decreased) [Wrobel 2007]; Sulfide (activating at 0.1 mM, inhibitory above 0.3 mM, in human colon cancer cell line HT-29) [Ramasamy 2006]
KM in Homo sapiens: 8.8 mM for H2S (20°C, pH 9.2) [Picton 2002]; 2.5 mM for thiosulfate (mutant E102D, 30°C, pH 5.0) [Billaut-Laden 2006]; 3.4 mM for thiosulfate (wild-type, 30°C, pH 5.0) [Billaut-Laden 2006]; 4.8 mM for thiosulfate (mutant P285A, 30°C, pH 5.0) [Billaut-Laden 2006]; 0.017 mM for thioredoxin (37°C, pH 7.4) [Libiad 2018]; 0.27 mM for cyanide (37°C, pH 7.4) [Libiad 2018]; 22 mM for thiosulfate (cosubstrate cyanide, 37°C, pH 7.4) [Libiad 2018]; 22 mM for thiosulfate (cosubstrate thioredoxin, 37°C, pH 7.4) [Libiad 2018]
kcat in Homo sapiens: 0.52 s-1 for cyanide (37°C, pH 7.4) [Libiad 2018]
kcat/KM in Homo sapiens: 1.94 mM-1 s-1 for cyanide (37°C, pH 7.4) [Libiad 2018]
Specific activity in Homo sapiens: 0.015 µmol/min/mg (with H2S as substrate) [Picton 2002]; 0.047 µmol/min/mg (oesophagus) [Picton 2002]; 0.128 µmol/min/mg (stomach) [Picton 2002]; 0.158 µmol/min/mg (small intestine) [Picton 2002]; 0.246 µmol/min/mg (left colon) [Picton 2002]; 0.254 µmol/min/mg (rectum) [Picton 2002]; 0.292 µmol/min/mg (right colon) [Picton 2002]; 0.01 µmol/min/mg (enzyme from stomach, pH 9.2, 37°C) [Aminlari 2007]; 0.012 µmol/min/mg (enzyme from muscle, pH 9.2, 37°C) [Aminlari 2007]; 0.027 µmol/min/mg (enzyme from lung, pH 9.2, 37°C) [Aminlari 2007]; 0.035 µmol/min/mg (enzyme from brain, pH 9.2, 37°C) [Aminlari 2007]; 0.15 µmol/min/mg (enzyme from liver, pH 9.2, 37°C) [Aminlari 2007]; 0.965 µmol/min/mg (enzyme from kidney, pH 9.2, 37°C) [Aminlari 2007]; 2.6 µmol/min/mg (pH 7.4, 37°C) [Libiad 2018]
Function in Homo sapiens: malfunction (lower rhodanese protein expression is significantly associated with higher mitochondrial superoxide production) [Krueger 2010]
Expression in Homo sapiens: down-regulated (hemodialysis patients show significantly lower rhodanese mRNA and protein expression) [Krueger 2010]
Localisation in Homo sapiens: mitochondrion [Westley 1973]; cytoplasm [Libiad 2018]
Source tissue in Homo sapiens: erythrocyte [Scott 1980, Westley 1973]; adrenal gland [Westley 1973]; hepatoma cell (only about 20% of the activity of normal liver) [Westley 1973]; liver [Westley 1973, Aminlari 2007]; in all mammalian tissues except blood and muscle [Westley 1973]; colon (right and left) [Picton 2002]; esophagus [Picton 2002]; rectum [Picton 2002]; small intestine [Picton 2002]; stomach [Picton 2002, Aminlari 2007]; U-373MG cell [Wrobel 2007]; colon (colocalization with mercaptopyruvate sulfurtransferase in luminal mucosal surface. Both enzymes are expressed by colonocytes, but not in mucin-secrteting goblet cells) [Ramasamy 2006]; HT-29 cell [Ramasamy 2006]; brain [Aminlari 2007]; epithelium (of rumen) [Aminlari 2007]; kidney (cortex and medula) [Aminlari 2007]; lung [Aminlari 2007]; muscle (and muscular layer of rumen) [Aminlari 2007]; monocyte [Krueger 2010]; colon (apical localization in colonic crypts) [Libiad 2018]
Variants in Homo sapiens: E102D (natural polymorphism, slight decrease both in Vmax and Km value) [Billaut-Laden 2006]; identification of eleven polymorphisms in 50 unrelated French individuals with Caucasian origin. Six polymorphisms lead to a significant decrease in promoter activity [Billaut-Laden 2006]; P285A (natural polymorphism, ratio of Vmax to Km value is decreased by 50%) [Billaut-Laden 2006]
Subunits in Homo sapiens: x * 33000, SDS-PAGE [Krueger 2010]
Molecular weight in Homo sapiens: 33000 Da (x * 33000, SDS-PAGE) [Krueger 2010]
Crystal structure in Homo sapiens: 1.04 A resolution crystal structure displays an exposed active site that is distinct from that of rhodanese and mercaptopyruvate sulfurtransferase [Libiad 2018]
Cloning in Homo sapiens: expression in Escherichia coli [Libiad 2018]
Application in Homo sapiens: medicine (in advanced colon cancers, expression of both thiosulfate sulfurtransferase and mercaptopyruvate sulfurtransferase is markedly reduced, the disease progression correlating with decrease in expression. In human colon cancer cell line HT-29, enzyme activity and expression are significantly increased by butyrate and by histone deacetylaseinhibition. Use of decrease in enzyme expression as a tumor marker for colorectal cancer) [Ramasamy 2006]; medicine (low expression of thiosulfate sulfurtransferase predicts mortality in hemodialysis patients) [Krueger 2010]
Names used in Homo sapiens: rhodanese [Krueger 2010]; TSTD1 [Libiad 2018]

Protein in Capra hircus: studied in [Nazifi 2003]; comparison of enzyme activity with several tissues of sheep, cattle, camel, horse, dog, chicken and human [Aminlari 2007]
Natural substrates and products in Capra hircus: thiosulfate + cyanide -> sulfite + thiocyanate [Nazifi 2003]
Specific activity in Capra hircus: 0.04 µmol/min/mg (rhodanese activity in spleen of male and female animals) [Nazifi 2003]; 0.05 µmol/min/mg (rhodanese activity in urinary bladder of male animals) [Nazifi 2003]; 0.06 µmol/min/mg (rhodanese activity in urinary bladder of female animals) [Nazifi 2003]; 0.07 µmol/min/mg (rhodanese activity in lymph node of male and female animals) [Nazifi 2003]; 0.07 µmol/min/mg (rhodanese activity in ovary of female animals) [Nazifi 2003]; 0.08 µmol/min/mg (rhodanese activity in pylore muscle of abomasum of male animals) [Nazifi 2003]; 0.08 µmol/min/mg (rhodanese activity in skeletal muscle of male and female animals) [Nazifi 2003]; 0.09 µmol/min/mg (rhodanese activity in pylore muscle of abomasum of female animals) [Nazifi 2003]; 0.11 µmol/min/mg (rhodanese activity in muscle of omasum of male and female animals) [Nazifi 2003]; 0.12 µmol/min/mg (rhodanese activity in muscle of rumen of male animals) [Nazifi 2003]; 0.13 µmol/min/mg (rhodanese activity in muscle of rumen of female animals) [Nazifi 2003]; 0.13 µmol/min/mg (rhodanese activity in prostate of male animals) [Nazifi 2003]; 0.18 µmol/min/mg (rhodanese activity in muscle of reticulum of rumen of male animals) [Nazifi 2003]; 0.19 µmol/min/mg (rhodanese activity in muscle of reticulum of rumen of female animals) [Nazifi 2003]; 0.21 µmol/min/mg (rhodanese activity in fundus muscle of abomasum of male animals) [Nazifi 2003]; 0.22 µmol/min/mg (rhodanese activity in fundus muscle of abomasum of female animals) [Nazifi 2003]; 0.24 µmol/min/mg (rhodanese activity in kidney medulla of male animals) [Nazifi 2003]; 0.25 µmol/min/mg (rhodanese activity in kidney medulla of female animals) [Nazifi 2003]; 0.28 µmol/min/mg (rhodanese activity in small intestine of male animals) [Nazifi 2003]; 0.29 µmol/min/mg (rhodanese activity in small intestine of female animals) [Nazifi 2003]; 0.3 µmol/min/mg (rhodanese activity in heart ventricle of female animals) [Nazifi 2003]; 0.31 µmol/min/mg (rhodanese activity in pylore of abomasum of male and female animals) [Nazifi 2003]; 0.34 µmol/min/mg (rhodanese activity in heart ventricle of male animals) [Nazifi 2003]; 0.35 µmol/min/mg (rhodanese activity in fundus of abomasum of male animals) [Nazifi 2003]; 0.36 µmol/min/mg (rhodanese activity in lung of male animals) [Nazifi 2003]; 0.36 µmol/min/mg (rhodanese activity in fundus of abomasum of female animals) [Nazifi 2003]; 0.37 µmol/min/mg (rhodanese activity in lung of female animals) [Nazifi 2003]
Specific activity in Capra hircus: 0.38 µmol/min/mg (rhodanese activity in heart atrium of male animals) [Nazifi 2003]; 0.39 µmol/min/mg (rhodanese activity in heart atrium of female animals) [Nazifi 2003]; 0.47 µmol/min/mg (rhodanese activity in brain of male animals) [Nazifi 2003]; 0.49 µmol/min/mg (rhodanese activity in brain of female animals) [Nazifi 2003]; 0.51 µmol/min/mg (rhodanese activity in fundus epithelium of abomasum of male animals) [Nazifi 2003]; 0.52 µmol/min/mg (rhodanese activity in fundus epithelium of abomasum of female animals) [Nazifi 2003]; 0.56 µmol/min/mg (rhodanese activity in pylore epithelium of abomasum of male animals) [Nazifi 2003]; 0.57 µmol/min/mg (rhodanese activity in pylore epithelium of abomasum of female animals) [Nazifi 2003]; 0.6 µmol/min/mg (rhodanese activity in large intestine of male animals) [Nazifi 2003]; 0.62 µmol/min/mg (rhodanese activity in large intestine of male animals) [Nazifi 2003]; 0.94 µmol/min/mg (rhodanese activity in kidney cortex of male animals) [Nazifi 2003]; 0.97 µmol/min/mg (rhodanese activity in kidney cortex of female animals) [Nazifi 2003]; 2.93 µmol/min/mg (rhodanese activity in liver of male animals) [Nazifi 2003]; 2.99 µmol/min/mg (rhodanese activity in omasum of male animals) [Nazifi 2003]; 3 µmol/min/mg (rhodanese activity in omasum of female animals) [Nazifi 2003]; 3 µmol/min/mg (rhodanese activity in liver of female animals) [Nazifi 2003]; 3.14 µmol/min/mg (rhodanese activity in reticulum of rumen of female animals) [Nazifi 2003]; 3.31 µmol/min/mg (rhodanese activity in reticulum of rumen of male animals) [Nazifi 2003]; 3.76 µmol/min/mg (rhodanese activity in epithelium of omasum of male animals) [Nazifi 2003]; 3.82 µmol/min/mg (rhodanese activity in epithelium of omasum of female animals) [Nazifi 2003]; 4.16 µmol/min/mg (rhodanese activity in rumen of male animals) [Nazifi 2003]; 4.23 µmol/min/mg (rhodanese activity in rumen of female animals) [Nazifi 2003]; 5 µmol/min/mg (rhodanese activity in epithelium of reticulum of rumen of female animals) [Nazifi 2003]; 5.08 µmol/min/mg (rhodanese activity in epithelium of reticulum of rumen of male animals) [Nazifi 2003]; 8.92 µmol/min/mg (rhodanese activity in epithelium of rumen of female animals) [Nazifi 2003]; 8.99 µmol/min/mg (rhodanese activity in epithelium of rumen of male animals) [Nazifi 2003]; 0.01 µmol/min/mg (enzyme from muscular layer of rumen, pH 9.2, 37°C) [Aminlari 2007]; 0.08 µmol/min/mg (enzyme from muscle, pH 9.2, 37°C) [Aminlari 2007]
Specific activity in Capra hircus: 0.25 µmol/min/mg (enzyme from kidney medula, pH 9.2, 37°C) [Aminlari 2007]; 0.35 µmol/min/mg (enzyme from stomach, pH 9.2, 37°C) [Aminlari 2007]; 0.36 µmol/min/mg (enzyme from lung, pH 9.2, 37°C) [Aminlari 2007]; 0.47 µmol/min/mg (enzyme from brain, pH 9.2, 37°C) [Aminlari 2007]; 0.94 µmol/min/mg (enzyme from kidney cortex, pH 9.2, 37°C) [Aminlari 2007]; 2.93 µmol/min/mg (enzyme from liver, pH 9.2, 37°C) [Aminlari 2007]; 3.31 µmol/min/mg (enzyme from epithelial layer of rumen, pH 9.2, 37°C) [Aminlari 2007]
Localisation in Capra hircus: endoplasmic reticulum (muscle and epithelium) [Nazifi 2003]
Source tissue in Capra hircus: abomasum (fundus muscle, fundus epithelium, pylore muscle and pylore epithelium) [Nazifi 2003]; brain [Nazifi 2003, Aminlari 2007]; heart (atrium and ventricle) [Nazifi 2003]; kidney (cortex and medulla) [Nazifi 2003]; large intestine [Nazifi 2003]; liver [Nazifi 2003, Aminlari 2007]; lung [Nazifi 2003, Aminlari 2007]; lymph node [Nazifi 2003]; muscle (skeletal) [Nazifi 2003]; omasum (muscle and epithelium) [Nazifi 2003]; ovary [Nazifi 2003]; prostate [Nazifi 2003]; rumen (muscle and epithelium) [Nazifi 2003]; small intestine [Nazifi 2003]; spleen [Nazifi 2003]; urinary bladder [Nazifi 2003]; epithelium (of rumen) [Aminlari 2007]; kidney (cortex and medula) [Aminlari 2007]; muscle (and muscular layer of rumen) [Aminlari 2007]; stomach [Aminlari 2007]

References:
[Scott 1980] Scott, E.M.; Wright, R.C. Identity of beta-mercaptopyruvate sulfurtransferase and rhodanese in human erythrocytes (1980), Biochem. Biophys. Res. Commun., 97, 1334-1338.
[Cannella 1972] Cannella, C.; Pecci, L.; Federici, G. Crystalline rhodanese from beef kidney (1972), Ital. J. Biochem., 21, 1-7.
[Westley 1973] Westley, J. Rhodanese (1973), Adv. Enzymol. Relat. Areas Mol. Biol., 39, 327-368.
[Westley 1981] Westley, J. Thiosulfate: cyanide sulfurtransferase (rhodanese) (1981), Methods Enzymol., 77, 285-291.
[Drenth 1971] Drenth, J.; Smit, J.D.G. Crystallographic data for rhodanese from bovine liver (1971), Biochem. Biophys. Res. Commun., 45, 1320-1322.
[Burrous 1987] Burrous, M.R.; Lane, J.; Westley, A.; Westley, J. Chromogenic and fluorigenic substrates for sulfurtransferases (1987), Methods Enzymol., 143, 235-239.
[Oi 1974] Oi, S. Inhibition of bovine liver rhodanese by alpha-ketoglutarate (1974), J. Biochem., 76, 455-458.
[Pagani 1983] Pagani, S.; Bonomi, F.; Cerletti, P. The inhibition of rhodanese by lipoate and iron-sulfur proteins (1983), Biochim. Biophys. Acta, 742, 116-121.
[Miller 1992] Miller, D.M.; Kurzban, G.P.; Mendoza, J.A.; Chirgwin, J.M.; Hardies, S.C.; Horowitz, P.M. Recombinant bovine rhodanese: purification and comparison with bovine liver rhodanese (1992), Biochim. Biophys. Acta, 1121, 286-292.
[Miller 1991] Miller, D.M.; Delgado, R.; Chirgwin, J.M. Expression of cloned bovine adrenal rhodanese (1991), J. Biol. Chem., 266, 4686-4691.
[Horowitz 1980] Horowitz, P.M.; Patel, K. Some comparisons between solution and crystal properties of thiosulfate sulfurtransferase (1980), Biochem. Biophys. Res. Commun., 94, 419-423.
[Pallini 1991] Pallini, R.; Guazzi, G.C.; Cannella, C.; Cacace, M.G. Cloning and sequence analysis of the human liver rhodanese: comparison with the bovine and chicken enzymes (1991), Biochem. Biophys. Res. Commun., 180, 887-893.
[Aird 1987] Aird, B.A.; Heinrikson, R.L.; Westley, J. Isolation and characterization of a prokaryotic sulfurtransferase (1987), J. Biol. Chem., 262, 17327-17335.
[Pagani 2000] Pagani, S.; Forlani, F.; Carpen, A.; Bordo, D.; Colnaghi, R. Mutagenic analysis of Thr-232 in rhodanese from Azotobacter vinelandii highlighted the differences of this prokaryotic enzyme from the known sulfurtransferases (2000), FEBS Lett., 472, 307-311.
[Nandi 2000] Nandi, D.L.; Horowitz, P.M.; Westley, J. Rhodanese as a thioredoxin oxidase (2000), Int. J. Biochem. Cell Biol., 32, 465-473.
[Ybarra 2003] Ybarra, J.; Bhattacharyya, A.M.; Panda, M.; Horowitz, P.M. Active rhodanese lacking nonessential sulfhydryl groups contains an unstable C-terminal domain and can be bound, inactivated, and reactivated by GroEL* (2003), J. Biol. Chem., 278, 1693-1699.
[Trevino 1999] Trevino, R.J.; Gliubich, F.; Berni, R.; Cianci, M.; Chirgwin, J.M.; Zanotti, G.; Horowitz, P.M. NH2-terminal sequence truncation decreases the stability of bovine rhodanese, minimally perturbs its crystal structure, and enhances interaction with GroEL under native conditions (1999), J. Biol. Chem., 274, 13938-13947.
[Luo 1994] Luo, G.X.; Horowitz, P.M. The sulfurtransferase activity and structure of rhodanese are affected by site-directed replacement of Arg-186 or Lys-249 (1994), J. Biol. Chem., 269, 8220-8225.
[Miller-Martin 1994] Miller-Martin, D.M.; Chirgwin, J.M.; Horowitz, P.M. Mutations of noncatalytic sulfhydryl groups influence the stability, folding, and oxidative susceptibility of rhodanese (1994), J. Biol. Chem., 269, 3423-3428.
[Kramer 2001] Kramer, G.; Ramachandiran, V.; Horowitz, P.; Hardesty, B. An additional serine residue at the C terminus of rhodanese destabilizes the enzyme (2001), Arch. Biochem. Biophys., 385, 332-337.
[Nazifi 2003] Nazifi, S.; Aminlari, M.; Alaibakhsh, M.A. Distribution of rhodanese in tissues of goat (Capra hircus) (2003), Comp. Biochem. Physiol. B, 134B, 515-518.
[Trevino 1995] Trevino, R.J.; Hunt, J.; Horowitz, P.M.; Chirgwin, J.M. Chinese hamster rhodanese cDNA: activity of the expressed protein is not blocked by a C-terminal extension (1995), Protein Expr. Purif., 6, 693-699.
[Picton 2002] Picton, R.; Eggo, M.C.; Merrill, G.A.; Langman, M.J.S.; Singh, S. Mucosal protection against sulphide: Importance of the enzyme rhodanese (2002), Gut, 50, 201-205.
[Kudlicki 1997] Kudlicki, W.; Coffman, A.; Kramer, G.; Hardesty, B. Renaturation of rhodanese by translational elongation factor (EF) Tu. Protein refolding by EF-Tu flexing (1997), J. Biol. Chem., 272, 32206-32210.
[Gliubich 1998] Gliubich, F.; Berni, R.; Colapietro, M.; Barba, L.; Zanotti, G. Structure of sulfur-substituted rhodanese at 1.36 A resolution (1998), Acta Crystallogr. Sect. D, 54, 481-486.
[Kaur 2004] Kaur, Y.; Ybarra, J.; Horowitz, P.M. Active rhodanese lacking nonessential sulfhydryl groups has increased hydrophobic exposure not observed in wild-type enzyme (2004), Protein J., 23, 255-261.
[Wrobel 2007] Wrobel, M.; Jurkowska, H. Menadione effect on L-cysteine desulfuration in U373 cells (2007), Acta Biochim. Pol., 54, 407-411.
[Ramasamy 2006] Ramasamy, S.; Singh, S.; Taniere, P.; Langman, M.J.; Eggo, M.C. Sulfide-detoxifying enzymes in the human colon are decreased in cancer and upregulated in differentiation (2006), Am. J. Physiol. Gastrointest. Liver Physiol., 291, G288-G296.
[Aminlari 2007] Aminlari, M.; Malekhusseini, A.; Akrami, F.; Ebrahimnejad, H. Cyanide-metabolizing enzyme rhodanese in human tissues: comparison with domestic animals (2007), Comp. Clin. Pathol., 16, 47-51.
[Wilson 2007] Wilson, K.; Mudra, M.; Furne, J.; Levitt, M. Differentiation of the roles of sulfide oxidase and rhodanese in the detoxification of sulfide by the colonic mucosa (2007), Dig. Dis. Sci., 53, 277-283.
[Papezova 2006] Papezova, K.; Glatz, Z. Determination of cyanide in microliter samples by capillary electrophoresis and in-capillary enzymatic reaction with rhodanese (2006), J. Chromatogr. A, 1120, 268-272.
[Billaut-Laden 2006] Billaut-Laden, I.; Allorge, D.; Crunelle-Thibaut, A.; Rat, E.; Cauffiez, C.; Chevalier, D.; Houdret, N.; Lo-Guidice, J.M.; Broly, F. Evidence for a functional genetic polymorphism of the human thiosulfate sulfurtransferase (rhodanese), a cyanide and H2S detoxification enzyme (2006), Toxicology, 225, 1-11.
[Krueger 2010] Krueger, K.; Koch, K.; Juehling, A.; Tepel, M.; Scholze, A. Low expression of thiosulfate sulfurtransferase (rhodanese) predicts mortality in hemodialysis patients (2010), Clin. Biochem., 43, 95-101.
[Libiad 2018] Libiad, M.; Motl, N.; Akey, D.L.; Sakamoto, N.; Fearon, E.R.; Smith, J.L.; Banerjee, R. Thiosulfate sulfurtransferase-like domain-containing 1 protein interacts with thioredoxin (2018), J. Biol. Chem., 293, 2675-2686 .